Curated chemical-gene interactions, Comparative Toxicogenomics Database
Organism: Mus musculus

The compound results in increased methylation of promoter:
- Nfe2l2, Ogg1 (PMID 29540303)

The compound results in decreased activity of protein:
- Ache (PMID 29540303)

Interactions in context:
- the compound binds to and results in increased activity of NR1I2 protein (PMID 33049310)
- the compound binds to and results in increased activity of PPARG protein (PMID 33049310)

Effects on cell and tissue processes:
- the compound results in decreased C-5 methylation of cytosine, in Testis, Germ Cells (PMID 29540303)
- alpha-Tocopherol inhibits the reaction [the compound results in decreased chromatin organization], in Spermatozoa (PMID 32294493)
- the compound results in decreased chromatin organization, in Spermatozoa (PMID 32294493)
- alpha-Tocopherol inhibits the reaction [the compound results in decreased epithelial structure maintenance], in Seminiferous Epithelium (PMID 32294493)
- alpha-Tocopherol inhibits the reaction [[the compound results in decreased epithelial structure maintenance] which results in increased transepithelial transport], in Seminiferous Epithelium (PMID 32294493)
- the compound results in decreased epithelial structure maintenance, in Seminiferous Epithelium (PMID 32294493)
- [the compound results in decreased epithelial structure maintenance] which results in increased transepithelial transport, in Seminiferous Epithelium (PMID 32294493)
- alpha-Tocopherol inhibits the reaction [the compound results in increased lipid oxidation], in Testis (PMID 32294493)
- alpha-Tocopherol inhibits the reaction [[the compound results in increased lipid oxidation] which results in increased abundance of Lipid Peroxides], in Testis (PMID 32294493)
- the compound results in increased lipid oxidation, in Testis (PMID 32294493)
- [the compound results in increased lipid oxidation] which results in increased abundance of Lipid Peroxides, in Testis (PMID 32294493)
- alpha-Tocopherol inhibits the reaction [the compound results in increased negative regulation of flagellated sperm motility], in Testis (PMID 32294493)
- the compound results in increased negative regulation of flagellated sperm motility, in Testis (PMID 32294493)
- alpha-Tocopherol inhibits the reaction [the compound results in increased positive regulation of cell death], in Testis, Spermatozoa (PMID 32294493)
- the compound results in increased positive regulation of cell death, in Testis, Spermatozoa (PMID 32294493)
- the compound results in increased protein oxidation, in Testis, Germ Cells (PMID 29540303)
- the compound results in increased protein oxidation, in Testis (PMID 32294493)
- alpha-Tocopherol inhibits the reaction [the compound results in decreased spermatid development], in Seminiferous Tubules (PMID 32294493)
- the compound results in decreased spermatid development, in Seminiferous Tubules (PMID 32294493)

Compound: Methyl Parathion (MeSH D008743)
